Glia
Organism: Homo sapiens
Source: UniProt tissue, tissue

Members (4):
1. AFG2B, GPM6B, SELENBP1, TLR3